# Hemolingual
KEGG drug D08825
Also called: Hemolingual (TN)

Efficacy:
Hemorrhoid agent

Classification:
Therapeutic category of drugs in Japan > 2  Agents affecting individual organs > 25  Urogenital and anal organ agents > 255  Hemorrhoidal preparations > 2559  Others
Classification of Japanese OTC drugs > Agents for  urogenital organs and anus > 29 Hemorrhoid drugs for internal use
Risk category of Japanese OTC drugs > Second-class OTC drugs > Crude drugs > Hemolingual

Comment:
Therapeutic category: 2559
Product: D08825<JP>

Cross-references:
PubChem: 96025508
